NOS-dependent NO transient and its effect on the Ca2+ transient
Cardiomyocyte depolarization triggers NOS-dependent NO transient after calcium release, reducing the subsequent calcium transient. Matias Mosqueira, et al. Basic Res Cardiol. 2021;116(1):18. PMC7966140, Fig. 7

Schematic representation of the NOS-dependent NO transient and its effect on the Ca2+ transient. In normal cardiomyocytes (left side; WT) in which dystrophin is present, nNOS and iNOS are responsible for diastolic NO production, and nNOS is responsible for the systolic NO transient. The NO transient is produced after membrane depolarization (red), and it exerts its effect by reducing the next Ca2+ transient via the sGC-PKG signaling pathway. In dystrophic cardiomyocytes (right side; mdx), the absence of dystrophin reduces the expression and activity of nNOS and enhances iNOS, thus regulating diastolic NO production. During systole, iNOS and eNOS are responsible for the NO transient modification of the next Ca2+ transient via SNO modifications
